Protein: ETAA1 (ETAA1 activator of ATR kinase)
Species: Homo sapiens
Database: PhosphoSitePlus regulatory sites
Protein type: Cell surface
UniProt: Q9NY74

Modified sites with a known effect (2):
- S95 phosphorylation: SLSSSFSsPNDPDGQ | domain ETAA1 | process: cell cycle regulation; signaling pathway regulation | note: critical for chromosome stability | PMID 31615875
- S111 phosphorylation: DIFWDQNsPLTKQLG | domain ETAA1 | process: cell cycle regulation; signaling pathway regulation | note: critical for chromosome stability | PMID 31615875
